Pathway figure: Changes in NO signaling cascade with aging and the loss of estrogens
Paper: Role of Aging Versus the Loss of Estrogens in the Reduction in Vascular Function in Female Rats. James P. Stice, et al. Endocrinology. 2009 Jan;150(1):212-219. PMC2630896, F8

Caption: Changes in NO signaling cascade with aging and the loss of estrogens. 1, NO is synthesized in the endothelium by eNOS using l-arginine as a substrate, where it then diffuses into the VSM. 2, Within the VSM, NO binds to sGC, which consists of two subunits, α and β. sGC catalyzes the conversion GTP to cyclic GMP. Cyclic GMP has multiple effects, which include: activation of phosphodiesterases (PDE), activation of cyclic GMP dependant ion channels. 3, Activation of cyclic GMP dependant protein kinase G (PKG). VASP is then phosphorylated at serine 239 by PKG. VASP is an established biochemical endpoint in the NO/cyclic GMP pathway in VSM, and is an index of defects in NO signaling and/or endothelial dysfunction. Aging combined with ovariectomy depressed sGC α1 and β1 expression, resulting in decreased phosphorylation of VASP, and consequently decreased relaxation in response to NO. E2 replacement blocked these changes. NC, No change; P, phosphorylation; PDE5, phosphodiesterose-5.
